Organism: Rattus norvegicus
Source: PhosphoSitePlus regulatory sites

Modified sites with a known effect (7):
- S6 phosphorylation: __MTSASsPPAFRLE | process: cell growth, induced | note: neurite outgrowth | PMID 26416880
- S37 phosphorylation: QEPPPMEsPFQREDR | process: cell growth, induced | note: neurite outgrowth | PMID 26416880
- S47 phosphorylation: QREDRNSsPQIKVNL | process: cell growth, induced | note: neurite outgrowth | PMID 26416880
- Y335 phosphorylation: RKFTEWCyGPVRVSL | function: activity, induced; protein stabilization | process: endocytosis, induced | PMID 35686730
- Y471 phosphorylation: WISFMDSyFEILFLL | domain Ion_trans | function: activity, induced; protein stabilization | process: endocytosis, induced | PMID 35686730
- Y525 phosphorylation: GFQHTGIySVMIQKV | domain Ion_trans | function: activity, induced; protein stabilization | process: endocytosis, induced | PMID 35686730
- S760 phosphorylation: LPLQVLQsP______ | process: cell growth, induced | note: neurite outgrowth | PMID 26416880

Protein: Trpv2 (transient receptor potential cation channel, subfamily V, member 2)
Protein type: Channel, cation; Membrane protein, integral; Membrane protein, multi-pass
UniProt: Q9WUD2
